OptFlux repository model iCyp752: Glycerophospholipid metabolism
Organism: an organism that the file does not name
5 reactions and 4 genes.
The model file names no subsystems; reactions are grouped by the subsystem or pathway that their identifiers have in BiGG, VMH, KEGG or MetaCyc, so a group may be only a fragment of its pathway.

1. L-2-Lysophosphatidylethanolamine aldehydohydrolase (rxn02450), EC 3.1.1.5
   H2O + L-1-Lysophosphatidylethanolamine <-> Carboxylic acid + Glycerophosphoethanolamine  (cytosol)
   Genes: PCC8801_3417

2. 1-Acyl-sn-glycero-3-phosphocholine acylhydrolase (rxn01983), EC 3.1.1.5
   H2O + 2-Lysolecithin <-> H+ + Carboxylic acid + Glycerophosphocholine  (cytosol)
   Genes: PCC8801_3417

3. sn-Glycero-3-phosphocholine glycerophosphohydrolase (rxn00758), EC 3.1.4.46
   H2O + Glycerophosphocholine -> Glycerol-3-phosphate + Choline  (cytosol)
   Genes: PCC8801_1072 or PCC8801_4199

4. sn-Glycerol-3-phosphate:NADP+ 2-oxidoreductase (rxn00612), EC 1.1.1.94
   NADP + Glycerol-3-phosphate <-> H+ + NADPH + Glycerone-phosphate  (cytosol)
   Genes: PCC8801_4137

5. sn-Glycero-3-phosphoethanolamine glycerophosphohydrolase (rxn01073), EC 3.1.4.46
   H2O + Glycerophosphoethanolamine -> Glycerol-3-phosphate + Aminoethanol  (cytosol)
   Genes: PCC8801_1072 or PCC8801_4199

Genes: PCC8801_4137, PCC8801_1072, PCC8801_4199, PCC8801_3417